Pathway figure: Positive feedback loop mediated by CsERF31 initiates female cucumber flower development
Paper: A positive feedback loop mediated by CsERF31 initiates female cucumber flower development. Jian Pan, et al. Plant Physiol. 2021 Jun;186(2):1088-1100. PMC8195516, F6

Caption: A working model to explain how CsERF31 mediates female flower development in cucumber. In this model, the upstream ethylene (C2H4 in black ovals) represses CsWIP1 in an unknown way and activates CsEIN3 in the ethylene signaling pathway to promote CsERF31 expression. CsERF31 stimulates CsACS2 to produce more ethylene (C2H4 in red oval, left part of figure), forming the “ethylene-CsERF31-CsACS” positive feedback loop (ACC, the precursor of ethylene). High expression of CsERF31 arrests the stamen and promotes complete pistil initiation of female bud development. However, in csacs2 mutants, loss-of-function CsACS2 could not form a positive feedback loop. Low expression of CsERF31 (the light red text) can barely arrested the stamen and partially promotes the pistil, producing a bisexual bud only (middle part of figure). When lacking upstream ethylene (right part of the figure), the whole pathway is turned off, and the expression of CsWIP1 induces exclusive male bud development. The red text represents the gene or the process was activated, gray represents the inactivation.
